Left side:
- (3R)-hydroxy-(17Z)-hexacosenoyl-CoA [(R,Z)-3-hydroxyhexacos-17-enoyl-CoA(4−)]: CHEBI:232757; formula C47H80N7O18P3S, charge -4; SMILES CCCCCCCC/C=C\CCCCCCCCCCCCC[C@@H](O)CC(=O)SCCNC(=O)CCNC(=O)[C@H](O)C(C)(C)COP(=O)([O-])OP(=O)([O-])OC[C@H]1O[C@@H](n2cnc3c(N)ncnc32)[C@H](O)[C@@H]1OP(=O)([O-])[O-]
- NAD(+) [NAD(1−)]: CHEBI:57540; formula C21H26N7O14P2, charge -1; SMILES NC(=O)c1ccc[n+]([C@@H]2O[C@H](COP(=O)([O-])OP(=O)([O-])OC[C@H]3O[C@@H](n4cnc5c(N)ncnc54)[C@H](O)[C@@H]3O)[C@@H](O)[C@H]2O)c1
Right side:
- 3-oxo-(17Z)-hexacosenoyl-CoA [3-oxo-(17Z)-hexacosenoyl-CoA(4−)]: CHEBI:232759; formula C47H78N7O18P3S, charge -4; SMILES CCCCCCCC/C=C\CCCCCCCCCCCCCC(=O)CC(=O)SCCNC(=O)CCNC(=O)[C@H](O)C(C)(C)COP(=O)([O-])OP(=O)([O-])OC[C@H]1O[C@@H](n2cnc3c(N)ncnc32)[C@H](O)[C@@H]1OP(=O)([O-])[O-]
- NADH [NADH(2−)]: CHEBI:57945; formula C21H27N7O14P2, charge -2; SMILES NC(=O)C1=CN([C@@H]2O[C@H](COP(=O)([O-])OP(=O)([O-])OC[C@H]3O[C@@H](n4cnc5c(N)ncnc54)[C@H](O)[C@@H]3O)[C@@H](O)[C@H]2O)C=CC1
- H(+) [hydron]: CHEBI:15378; formula H, charge 1; SMILES [H+]
Reaction SMILES (left to right): CCCCCCCC/C=C\CCCCCCCCCCCCC[C@@H](O)CC(=O)SCCNC(=O)CCNC(=O)[C@H](O)C(C)(C)COP(=O)([O-])OP(=O)([O-])OC[C@H]1O[C@@H](N2C=NC3=C2N=CN=C3N)[C@H](O)[C@@H]1OP(=O)([O-])[O-].NC(=O)C1=CC=C[N+]([C@@H]2O[C@H](COP(=O)([O-])OP(=O)([O-])OC[C@H]3O[C@@H](N4C=NC5=C4N=CN=C5N)[C@H](O)[C@@H]3O)[C@@H](O)[C@H]2O)=C1>>CCCCCCCC/C=C\CCCCCCCCCCCCCC(=O)CC(=O)SCCNC(=O)CCNC(=O)[C@H](O)C(C)(C)COP(=O)([O-])OP(=O)([O-])OC[C@H]1O[C@@H](N2C=NC3=C2N=CN=C3N)[C@H](O)[C@@H]1OP(=O)([O-])[O-].NC(=O)C1=CN([C@@H]2O[C@H](COP(=O)([O-])OP(=O)([O-])OC[C@H]3O[C@@H](N4C=NC5=C4N=CN=C5N)[C@H](O)[C@@H]3O)[C@@H](O)[C@H]2O)C=CC1.[H+]
Status: preliminary, chemically balanced.

Enzymes curated in Swiss-Prot (3 proteins, 3 organisms):
- Homo sapiens (Human): HSD17B4, Peroxisomal multifunctional enzyme type 2 (P51659; physiological direction left-to-right; curator inference; PMID:9482850)
- Mus musculus (Mouse): Hsd17b4, Peroxisomal multifunctional enzyme type 2 (P51660; physiological direction left-to-right; by similarity)
- Rattus norvegicus (Rat): Hsd17b4, Peroxisomal multifunctional enzyme type 2 (P97852; physiological direction left-to-right; by similarity)

Literature: PMID:35951481

These participants make up RHEA:83123: (3R)-hydroxy-(17Z)-hexacosenoyl-CoA + NAD(+) = 3-oxo-(17Z)-hexacosenoyl-CoA + NADH + H(+)
Comment: Inferred from experimental evidence in parent RHEA:32711.
Specific form of: a very-long-chain (3R)-3-hydroxyacyl-CoA + NAD(+) = a very-long-chain 3-oxoacyl-CoA + NADH + H(+) (RHEA:78871)
